ModelSEED biochemistry: compounds

3-Methylcholanthrene (cpd10169): formula C21H16, charge 0, mass 268.0; SMILES Cc1ccc2cc3c(ccc4ccccc43)c3c2c1CC3; InChIKey PPQNQXQZIWHJRB-UHFFFAOYSA-N; KEGG C14470
2,2',4',5,5'-pentachloro-4-biphenylol (cpd10170): formula C12H5Cl5O, charge 0, mass 340.0; SMILES Oc1cc(Cl)c(-c2cc(Cl)c(Cl)cc2Cl)cc1Cl; InChIKey AVHHNFHLLZCWFH-UHFFFAOYSA-N; synonyms 4-Hydroxy-2,2',4',5,5'-pentachlorobiphenyl; KEGG C14471
Tetra-O-methylscutellarein (cpd10171): formula C19H18O6, charge 0, mass 342.0; SMILES COc1ccc(-c2cc(=O)c3c(OC)c(OC)c(OC)cc3o2)cc1; InChIKey URSUMOWUGDXZHU-UHFFFAOYSA-N; synonyms 4',5,6,7-Tetramethoxyflavone; KEGG C14472
Phthalazin-1-one (cpd10172): formula C8H6N2O, charge 0, mass 146.0; SMILES O=c1[nH]ncc2ccccc12; InChIKey IJAPPYDYQCXOEF-UHFFFAOYSA-N; synonyms 1(2H)-Phthalazinone; Phthalazone; KEGG C14473
Benzarone (cpd10173): formula C17H14O3, charge 0, mass 266.0; SMILES CCc1oc2ccccc2c1C(=O)c1ccc(O)cc1; InChIKey RFRXIWQYSOIBDI-UHFFFAOYSA-N; synonyms 2-Ethyl-3-(4-hydroxybenzoyl)benzofuran; KEGG C14474
U19763 (cpd10174): formula C21H32O2, charge 0, mass 316.0; SMILES C[C@@H]1C=C2CC(=O)CC[C@]2(C)[C@H]2CC[C@@]3(C)[C@@H](CC[C@]3(C)O)[C@H]12; InChIKey OCQIYDBQGXNBHK-VLOLGRDOSA-N; synonyms 17beta-Hydroxy-7alpha,17-dimethylandrost-4-en-3-one; 7alpha,17alpha-Dimethyltestosterone; Bolasterone; KEGG C14475
Xanthomicrol (cpd10175): formula C18H16O7, charge 0, mass 344.0; SMILES COc1c(OC)c(O)c2c(=O)cc(-c3ccc(O)cc3)oc2c1OC; InChIKey SAMBWAJRKKEEOR-UHFFFAOYSA-N; synonyms 4',5-Dihydroxy-6,7,8-trimethoxyflavone; 4',5-dihydroxy-6,7,8-trimethoxyflavone; KEGG C14476
3,3-Difluoroandrostane-17-ol acetate (cpd10176): formula C21H32F2O2, charge 0, mass 354.0; SMILES CC(=O)O[C@H]1CC[C@H]2[C@@H]3CC[C@H]4CC(F)(F)CC[C@]4(C)[C@H]3CC[C@]12C; InChIKey BUIQHUBDLNDWCY-RBZZARIASA-N; synonyms 3,3-Difluoro-5alpha-androstan-17beta-yl acetate; KEGG C14477
21-Deoxycortisone (cpd10177): formula C21H28O4, charge 0, mass 344.0; SMILES CC(=O)[C@@]1(O)CC[C@H]2[C@@H]3CC=C4CC(=O)CC[C@]4(C)[C@H]3C(=O)C[C@@]21C; InChIKey AEHOFMGQTVZRAS-JSQCKWNTSA-N; synonyms 17alpha-Hydroxypregn-4-ene-3,11,20-trione; KEGG C14478
Flumethasone (cpd10178): formula C22H28F2O5, charge 0, mass 410.0; SMILES C[C@@H]1C[C@H]2[C@@H]3C[C@H](F)C4=CC(=O)C=C[C@]4(C)[C@@]3(F)[C@@H](O)C[C@]2(C)[C@@]1(O)C(=O)CO; InChIKey WXURHACBFYSXBI-GQKYHHCASA-N; synonyms 6alpha,9-Difluoro-11beta,17,21-trihydroxy-16alpha-methylpregna-1,4- diene-3,20-dione; 6alpha,9-Difluoro-11beta,17,21-trihydroxy-16alpha-methylpregna-1,4-diene-3,20-dione; KEGG C14479
5-Diazouracil (cpd10179): formula C4H2N4O2, charge 0, mass 137.0; SMILES N=[N+]=C1C=NC(=O)[N-]C1=O; InChIKey NXSALULDHSFOSA-UHFFFAOYSA-N; synonyms 2,6-Dioxo-5-diazopyrimidine; KEGG C14480
1-Hydroxy-2-acetamidofluorene (cpd10180): formula C15H13NO2, charge 0, mass 239.0; SMILES CC(=O)Nc1ccc2c(c1O)Cc1ccccc1-2; InChIKey IQPIBKBOFOVHBP-UHFFFAOYSA-N; synonyms 1-Hydroxy-N-2-fluorenylacetamide; N-(1-Hydroxyfluoren-2-yl)-acetamide; KEGG C14481
5-Pregnen-3beta-ol (cpd10181): formula C21H34O, charge 0, mass 302.0; SMILES CC[C@H]1CC[C@H]2[C@@H]3CC=C4C[C@@H](O)CC[C@]4(C)[C@H]3CC[C@]12C; InChIKey QWUGXTUSOZVHEM-UZCUGSDUSA-N; synonyms 3beta-Hydroxypregn-5-ene; KEGG C14482
17alpha-Methylestradiol (cpd10182): formula C19H26O2, charge 0, mass 286.0; SMILES C[C@]1(O)CC[C@H]2[C@@H]3CCc4cc(O)ccc4[C@H]3CC[C@@]21C; InChIKey JXQJDYXWHSVOEF-GFEQUFNTSA-N; KEGG C14483
Isoflupredone (cpd10183): formula C21H27FO5, charge 0, mass 378.0; SMILES C[C@]12C=CC(=O)C=C1CC[C@H]1[C@@H]3CC[C@](O)(C(=O)CO)[C@@]3(C)C[C@H](O)[C@@]12F; InChIKey WAIJIHDWAKJCBX-BULBTXNYSA-N; synonyms 9-Fluoroprednisolone; KEGG C14484
17beta-Dihydroequilin (cpd10184): formula C18H22O2, charge 0, mass 270.0; SMILES C[C@]12CC[C@H]3C(=CCc4cc(O)ccc43)[C@@H]1CC[C@@H]2O; InChIKey NLLMJANWPUQQTA-UBDQQSCGSA-N; KEGG C14485
Norethindrone enanthate (cpd10185): formula C27H38O3, charge 0, mass 410.0; SMILES C#C[C@]1(OC(=O)CCCCCC)CC[C@H]2[C@@H]3CC=C4CC(=O)CC[C@@H]4[C@H]3CC[C@@]21C; InChIKey ZYEOLMDPAUHXEQ-WOSSHHRXSA-N; synonyms 17alpha-Ethynyl-17beta-heptanoyloxy-4-estren-3-one; Norethisterone enanthate; KEGG C14486
Ethisterone (cpd10186): formula C21H28O2, charge 0, mass 312.0; SMILES C#C[C@]1(O)CC[C@H]2[C@@H]3CC=C4CC(=O)CC[C@]4(C)[C@H]3CC[C@@]21C; InChIKey UPKJTHPZSTZJNH-CEGNMAFCSA-N; synonyms 17alpha-Ethinyl testosterone; 17alpha-Ethynyl-17beta-hydroxyandrost-4-en-3-one; Progestolets; KEGG C14487
21-Fluoroprogesterone (cpd10187): formula C21H29FO2, charge 0, mass 332.0; SMILES C[C@]12CC[C@H]3[C@@H](CC=C4CC(=O)CC[C@@]43C)[C@@H]1CC[C@@H]2C(=O)CF; InChIKey WGQAXXWFGCMXTE-YFWFAHHUSA-N; synonyms 21-Fluoropregn-4-ene-3,20-dione; KEGG C14488
19-Norprogesterone (cpd10188): formula C20H28O2, charge 0, mass 300.0; SMILES CC(=O)[C@H]1CC[C@H]2[C@@H]3CC=C4CC(=O)CC[C@@H]4[C@H]3CC[C@]12C; InChIKey DSNRUPRSEAQCIY-GPBSYSOESA-N; synonyms 19-Norpregn-4-ene-3,20-dione; KEGG C14489
Stenbolone (cpd10189): formula C20H30O2, charge 0, mass 302.0; SMILES CC1=C[C@@]2(C)[C@@H](CC[C@@H]3[C@@H]2CC[C@]2(C)[C@@H](O)CC[C@@H]32)CC1=O; InChIKey GYBGISLVORKLBN-YNZDMMAESA-N; synonyms 17beta-Hydroxy-2-methyl-5alpha-androst-1-en-3-one; KEGG C14490
Normethandrone (cpd10190): formula C19H28O2, charge 0, mass 288.0; SMILES C[C@]1(O)CC[C@H]2[C@@H]3CC=C4CC(=O)CC[C@@H]4[C@H]3CC[C@@]21C; InChIKey JLRYVZOQGGELOG-ZOFHRBRSSA-N; synonyms 17alpha-Methyl-19-nortestosterone; Methylestrenolone; Normethandrolone; KEGG C14491
NM 394 (cpd10191): formula C16H16FN3O3S, charge 0, mass 348.0; SMILES CC1Sc2c(C(=O)[O-])c(=O)c3cc(F)c(N4CC[NH2+]CC4)cc3n21; InChIKey SUXQDLLXIBLQHW-UHFFFAOYSA-N; synonyms Ulifloxacin; KEGG C14492
Protandren (cpd10192): formula C20H32O2, charge 0, mass 304.0; SMILES C[C@]12CC[C@H](O)CC1=CC[C@@H]1[C@@H]2CC[C@@]2(C)[C@H]1CC[C@]2(C)O; InChIKey WRWBCPJQPDHXTJ-DTMQFJJTSA-N; synonyms Methandriol; KEGG C14493
4-Chloroacetanilide (cpd10193): formula C8H8ClNO, charge 0, mass 169.0; SMILES CC(=O)Nc1ccc(Cl)cc1; InChIKey GGUOCFNAWIODMF-UHFFFAOYSA-N; KEGG C14494
Eburicoic acid (cpd10194): formula C31H49O3, charge -1, mass 469.0; SMILES C=C(CCC(C(=O)[O-])[C@H]1CC[C@@]2(C)C3=C(CC[C@]12C)[C@@]1(C)CC[C@H](O)C(C)(C)[C@@H]1CC3)C(C)C; InChIKey UGMQOYZVOPASJF-VVYMVFNCSA-M; KEGG C14495
Estrololactone (cpd10195): formula C18H22O3, charge 0, mass 286.0; SMILES C[C@]12CC[C@@H]3c4ccc(O)cc4CC[C@H]3[C@@H]1CCC(=O)O2; InChIKey FWJIMKYKNBCAJA-CBZIJGRNSA-N; synonyms 3-Hydroxy-D-homo-17a-oxaestra-1,3,5(10)-trien-17-one; KEGG C14496
17alpha-Dihydroequilenin (cpd10197): formula C18H20O2, charge 0, mass 268.0; SMILES C[C@]12CCc3c(ccc4cc(O)ccc34)[C@@H]1CC[C@H]2O; InChIKey RYWZPRVUQHMJFF-KSZLIROESA-N; KEGG C14498
1,2-Epoxyhexadecane (cpd10198): formula C16H32O, charge 0, mass 240.0; SMILES CCCCCCCCCCCCCCC1CO1; InChIKey DSZTYVZOIUIIGA-UHFFFAOYSA-N; KEGG C14499
19-Norandrostenedione (cpd10199): formula C18H24O2, charge 0, mass 272.0; SMILES C[C@]12CC[C@H]3[C@@H](CCC4=CC(=O)CC[C@@H]43)[C@@H]1CCC2=O; InChIKey JRIZOGLBRPZBLQ-QXUSFIETSA-N; synonyms delta4-Estrene-3,17-dione; KEGG C14500
DPPD (cpd10200): formula C18H16N2, charge 0, mass 260.0; SMILES c1ccc(Nc2ccc(Nc3ccccc3)cc2)cc1; InChIKey UTGQNNCQYDRXCH-UHFFFAOYSA-N; synonyms N,N'-Diphenyl-p-phenylenediamine; KEGG C14501
16-Dehydropregnenolone acetate (cpd10202): formula C23H32O3, charge 0, mass 356.0; SMILES CC(=O)O[C@H]1CC[C@@]2(C)C(=CC[C@@H]3[C@@H]2CC[C@]2(C)C(C(C)=O)=CC[C@@H]32)C1; InChIKey MZWRIOUCMXPLKV-RFOVXIPZSA-N; synonyms 3beta-Acetyloxy-pregna-5,16-dien-20-one; KEGG C14503
Di-n-hexyl phthalate (cpd10203): formula C20H30O4, charge 0, mass 334.0; SMILES CCCCCCOC(=O)c1ccccc1C(=O)OCCCCCC; InChIKey KCXZNSGUUQJJTR-UHFFFAOYSA-N; synonyms Dihexyl 1,2-benzenedicarboxylate; Dihexyl phthalate; KEGG C14504
Didecyl phthalate (cpd10204): formula C28H46O4, charge 0, mass 446.0; SMILES CCCCCCCCCCOC(=O)c1ccccc1C(=O)OCCCCCCCCCC; InChIKey PGIBJVOPLXHHGS-UHFFFAOYSA-N; synonyms Di-n-decyl phthalate; Didecyl 1,2-Benzenedicarboxylate; KEGG C14505
Chlorpropham (cpd10205): formula C10H12ClNO2, charge 0, mass 213.0; SMILES CC(C)OC(=O)Nc1cccc(Cl)c1; InChIKey CWJSHJJYOPWUGX-UHFFFAOYSA-N; synonyms Chloropropham; N-3-Chlorophenylisopropylcarbamate; KEGG C14506
Diphenyl carbonate (cpd10206): formula C13H10O3, charge 0, mass 214.0; SMILES O=C(Oc1ccccc1)Oc1ccccc1; InChIKey ROORDVPLFPIABK-UHFFFAOYSA-N; KEGG C14507
Mesitylene (cpd10207): formula C9H12, charge 0, mass 120.0; SMILES Cc1cc(C)cc(C)c1; InChIKey AUHZEENZYGFFBQ-UHFFFAOYSA-N; synonyms 1,3,5-Trimethylbenzene; 1,3,5-trimethylbenzene; KEGG C14508; MetaCyc CPD-21839
1-Tridecanol (cpd10208): formula C13H28O, charge 0, mass 200.0; SMILES CCCCCCCCCCCCCO; InChIKey XFRVVPUIAFSTFO-UHFFFAOYSA-N; synonyms Tridecyl alcohol; KEGG C14509
Fensulfothion (cpd10209): formula C11H17O4PS2, charge 0, mass 308.0; SMILES CCOP(=S)(OCC)Oc1ccc(S(C)=O)cc1; InChIKey XDNBJTQLKCIJBV-UHFFFAOYSA-N; KEGG C14510; MetaCyc CPD-8966
Bis-GMA (cpd10210): formula C29H36O8, charge 0, mass 512.0; SMILES C=C(C)C(=O)OCC(O)COc1ccc(C(C)(C)c2ccc(OCC(O)COC(=O)C(=C)C)cc2)cc1; InChIKey AMFGWXWBFGVCKG-UHFFFAOYSA-N; synonyms 2,2-Bis[4-(2-hydroxy-3-methacryloxypropoxy)phenyl]propane; Bisphenol A diglycidyl methacrylate; Bisphenol A glycidylmethacrylate; KEGG C14511
Benzofuran (cpd10211): formula C8H6O, charge 0, mass 118.0; SMILES c1ccc2occc2c1; InChIKey IANQTJSKSUMEQM-UHFFFAOYSA-N; KEGG C14512
Tetrachlorvinphos (cpd10212): formula C10H9Cl4O4P, charge 0, mass 364.0; SMILES COP(=O)(OC)O/C(=C\Cl)c1cc(Cl)c(Cl)cc1Cl; InChIKey UBCKGWBNUIFUST-YHYXMXQVSA-N; synonyms 2-Chloro-1-(2,4,5-trichlorophenyl)vinyl dimethyl phosphate; KEGG C14513
Chinomethionat (cpd10213): formula C10H6N2OS2, charge 0, mass 234.0; SMILES Cc1ccc2nc3sc(=O)sc3nc2c1; InChIKey FBQQHUGEACOBDN-UHFFFAOYSA-N; synonyms 6-Methyl-2,3-quinoxalinedithiol cyclic S,S-dithiocarbonate; Quinomethionate; KEGG C14514
Camphorquinone (cpd10214): formula C10H14O2, charge 0, mass 166.0; SMILES CC12CCC(C(=O)C1=O)C2(C)C; InChIKey VNQXSTWCDUXYEZ-UHFFFAOYSA-N; KEGG C14515
Kojic acid (cpd10215): formula C6H6O4, charge 0, mass 141.0; SMILES O=c1cc(CO)occ1O; InChIKey BEJNERDRQOWKJM-UHFFFAOYSA-N; synonyms 5-Hydroxy-2-(hydroxymethyl)-4-pyrone; KEGG C14516; MetaCyc KOJIC-ACID
Pretilachlor (cpd10216): formula C17H26ClNO2, charge 0, mass 311.0; SMILES CCCOCCN(C(=O)CCl)c1c(CC)cccc1CC; InChIKey YLPGTOIOYRQOHV-UHFFFAOYSA-N; KEGG C14517
Hemimellitene (cpd10217): formula C9H12, charge 0, mass 120.0; SMILES Cc1cccc(C)c1C; InChIKey FYGHSUNMUKGBRK-UHFFFAOYSA-N; synonyms 1,2,3-Trimethylbenzene; KEGG C14518
Chlorpyrifos-methyl (cpd10219): formula C7H7Cl3NO3PS, charge 0, mass 321.0; SMILES COP(=S)(OC)Oc1nc(Cl)c(Cl)cc1Cl; InChIKey HRBKVYFZANMGRE-UHFFFAOYSA-N; synonyms Chloropyriphos-methyl; KEGG C14520
3-Ethyltoluene (cpd10221): formula C9H12, charge 0, mass 120.0; SMILES CCc1cccc(C)c1; InChIKey ZLCSFXXPPANWQY-UHFFFAOYSA-N; synonyms 1-Methyl-3-ethylbenzene; KEGG C14522
Diisopropyl adipate (cpd10222): formula C12H22O4, charge 0, mass 230.0; SMILES CC(C)OC(=O)CCCCC(=O)OC(C)C; InChIKey ZDQWESQEGGJUCH-UHFFFAOYSA-N; KEGG C14523
Flucythrinate (cpd10223): formula C26H23F2NO4, charge 0, mass 451.0; SMILES CC(C)C(C(=O)OC(C#N)c1cccc(Oc2ccccc2)c1)c1ccc(OC(F)F)cc1; InChIKey GBIHOLCMZGAKNG-UHFFFAOYSA-N; KEGG C14524
Mefenacet (cpd10224): formula C16H14N2O2S, charge 0, mass 298.0; SMILES CN(C(=O)COc1nc2ccccc2s1)c1ccccc1; InChIKey XIGAUIHYSDTJHW-UHFFFAOYSA-N; synonyms 2-(1,3-Benzothiazol-2-yloxy)-N-methylacetanilide; KEGG C14525
Esprocarb (cpd10225): formula C15H23NOS, charge 0, mass 265.0; SMILES CCN(C(=O)SCc1ccccc1)C(C)C(C)C; InChIKey BXEHUCNTIZGSOJ-UHFFFAOYSA-N; KEGG C14526
MMA (cpd10226): formula C5H8O2, charge 0, mass 100.0; SMILES C=C(C)C(=O)OC; InChIKey VVQNEPGJFQJSBK-UHFFFAOYSA-N; synonyms Methyl 2-methylpropenoate; Methyl methacrylate; KEGG C14527
Tetrachlorodian (cpd10227): formula C15H11Cl4O2, charge -1, mass 362.0; SMILES CC(C)(c1cc(Cl)c([O-])c(Cl)c1)c1cc(Cl)c(O)c(Cl)c1; InChIKey KYPYTERUKNKOLP-UHFFFAOYSA-M; synonyms 2,2-Bis(4-hydroxy-3,5-dichlorophenyl)propane; 3,3',5,5'-Tetrachlorobisphenol A; Tetrachlorobisphenol A; KEGG C14528